A compound

Properties
Formula: xI2. (C6H9NO)n

Name of this compound: Povidone-iodine
KEGG compound C08043
Also called: Polyvinylpyrrolidone-iodine complex

Comment
Same as: D00863

Cross-references
CAS: 25655-41-8
PubChem: 10243
ChEBI: 8347
NIKKAJI: J2.215.065K
